stabilization, PPAR alpha co-repressor leads to Decreased, PPARalpha transactivation of gene expression
Key event relationship 1024, AOP-Wiki
Upstream event: stabilization, PPAR alpha co-repressor
Downstream event: Decreased, PPARalpha transactivation of gene expression

Taxa (evidence): Homo sapiens (high), yeast (moderate)
Life stages: Not Otherwise Specified
Sex: Male (high), Female (high)

Part of:
- Antagonist binding to PPARα leading to body-weight loss (AOP 6)

Description:
The transcription co-repressors, silencing mediator for retinoid and thyroid hormone receptors (SMRT) and nuclear receptor co-repressor (N-CoR) have been observed to compete with transcriptional co-activators for binding to nuclear receptors (including PPARα) thus suppressing basal transcriptional activity (Nagy et al 1999, Xu et al 2002). Natural human variant (V227A) in the hinge region of PPARα has also been demonstrated to stabilize PPARα/N-CoR interactions resulting in inhibited transactivation of downstream genes in hepatic cells, a response that was reversed when N-CoR was silenced. (Liu et al 2008). Regarding the present MIE, PPARα antagonists such as GW6471 stabilize the binding of co-repressors to the PPARα signaling complex suppressing nuclear signaling and thus downstream transactivation-transcription of PPARα-regulated genes. Given that PPARα trans-activation induces catabolism of fatty acids, this signaling pathway has been broadly demonstrated to play a key role in energy homeostasis (Kersten 2014, Evans et al 2004, Desvergne and Wahli 1999).

Weight of evidence:
Stabilization of co-repressors to the PPARα signaling complex suppresses nuclear signaling (Xu et al. 2002). Impaired PPARα nuclear signaling has been broadly demonstrated to decrease the transcriptional expression of PPARα-regulated genes (Kersten et al 2014). Thus, the KER for the KE “PPAR alpha co-repressor stabilization, increased” -> the KE “PPARalpha transactivation of gene expression, decreased” received the score of “strong”.

Biological plausibility:
The biological plausibility is high given the crystal structure resolved for the bound group of GW6471, the co-repressor SMRT, and PPARα where the ligand binding domain of PPARα was set in the inactive conformation (Xu et al 2002). Additionally, Krogsdam et al (2002) have established dose-response relationships for increasing N-CoR activity with decreased fold induction of PPARα transactivation potential.

Empirical evidence:
Include consideration of temporal concordance here
See supporting evidence in previous bullets. The binding of the co-repressor to the PPARα complex occurs in advance of suppression of PPARα transactivation (Xu et al 2002).

Uncertainties and inconsistencies:
Given the observations that co-repressors can inhibit PPARα nuclear signaling (Xu et al 2002) and downstream transactivation potential (Krogsdam et al 2002), each in a dose-responsive manner, this provides strong evidence for the present KER. It should be noted however that there are a variety of structural elements included in the PPARα nuclear signaling complex, including the action of co-activators (Xu et al 2001), so there is potential for modifiers in the signaling cascade.

Known modulating factors:
Unknown.

Quantitative understanding:
Is it known how much change in the first event is needed to impact the second? Are there known modulators of the response-response relationships? Are there models or extrapolation approaches that help describe those relationships?
Krogsdam et al (2002) have established dose-response relationships for increasing N-CoR activity with decreased fold induction of PPARα transactivation potential.

Response-response relationship:
Unknown.

Time scale:
Rapid Molecular Interactions.

Feedback loops:
I'm in hell.

Taxonomic applicability:
The majority of the studies cited herein provide evidence for human and rat, however much of the signaling architecture is also present in yeast (Krogsdam et al 2002). However, the mechanistic perspective for SMRT, N-CoR and PPARα interactions described above was developed exclusively with the human PPARα system.

References:
Desvergne B, Wahli W (1999) Peroxisome proliferator-activated receptors: nuclear control of metabolism. Endocrine Reviews 20(5): 649-688.
Evans RM, Barish GD, Wang YX: PPARs and the complex journey to obesity. Nat Med 2004, 10(4):355-3
Kersten S. 2014. Integrated physiology and systems biology of PPARalpha. Molecular Metabolism 2014, 3(4):354-371.
Krogsdam AM, Nielsen CA, Neve S, Holst D, Helledie T, Thomsen B, et al. 2002. Nuclear receptor corepressor-dependent repression of peroxisome-proliferator-activated receptor delta-mediated transactivation. Biochem J 363:157-165.
Liu, M.H., Li, J., Shen, P., Husna, B., Tai, E.S., Yong, E.L., 2008. A natural polymorphism in peroxisome proliferator-activated receptor-alpha hinge region attenuates transcription due to defective release of nuclear receptor corepressor from chromatin. Mol. Endocrinol. 22, 1078-1092.
Nagy L, Kao H-Y, Love JD, Li C, Banayo E, Gooch JT, Krishna V, Chatterjee K, Evans RM, Schwabe JWR: Mechanism of corepressor binding and release from nuclear hormone receptors. Genes Dev 1999, 13(24):3209-3216.
Xu HE, Lambert MH, Montana VG, Plunket KD, Moore LB, Collins JL, et al. 2001. Structural determinants of ligand binding selectivity between the peroxisome proliferator-activated receptors. Proceedings of the National Academy of Sciences 98:13919-13924.
Xu HE, Stanley TB, Montana VG, Lambert MH, Shearer BG, Cobb JE, McKee DD, Galardi CM, Plunket KD, Nolte RT et al: Structural basis for antagonist-mediated recruitment of nuclear co-repressors by PPAR[alpha]. Nature 2002, 415(6873):813-817.